CHPF
Organism: Homo sapiens
Identifier: Q8IZ52
Protein name: Chondroitin polymerizing factor, non-catalytic subunit

Regulation collected from pathway and interaction resources:
ATM (Serine-protein kinase ATM) acts on CHPF [SPIKE; PMID 17525332]
ESR1 (Estrogen receptor) regulates transcription of CHPF [HTRIdb; PMID 18414489]
Binding partners, no direction known: EXOSC10 [HPRD, SPIKE; PMID 15231747]; PIN1 [HPRD, SPIKE; PMID 16169070]; SKIL [HPRD, SPIKE; PMID 15231748]; SMAD9 [HPRD, SPIKE; PMID 15231748]

Intercellular roles and location: intracellular, transmembrane